Subunit: NRAS
Organism: Homo sapiens

Complexes listed under this subunit:
NRAS x2 [PDB; PDB:6zio, PDB:6wgh, PDB:6ziz, PDB:8vm2]